Organism: Pseudomonas aeruginosa PAO1
Location: Cytoplasmic Membrane

Gene Ontology:
Component: membrane; integral component of membrane

Protein: conserved hypothetical protein (PA3474); also called yigM